Organism: Caenorhabditis elegans

Components:
unc-84 (Nuclear migration and anchoring protein unc-84, UniProt Q20745)
unc-83 (Nuclear migration protein unc-83, UniProt Q23064)

Evidence: physical interaction evidence used in manual assertion (ECO:0000353); intact:EBI-3884847
References: PMID 16481402

Complex: unc-83-unc-84 LINC complex
Complex Portal accession: CPX-1385

Complex involved in nuclear migration throughout development, recruiting dynein and kinesin-1 to the nuclear surface. The complex connects the nuclear envelope to the microtubule cytoskeleton to allow for nuclear transport along microtubules. unc-83 associates with and recruits the large microtubule-associated bicd-1-dlc-1-egal-1 (CPX-1388) and lis-1-nud-2 complexes (CPX-1389) and the Kinesin I motor complex (CPX-1390) to the nuclear envelope to regulate both the bidirectional migration of nuclei and the extent of nuclear migrations.

Properties: unc-83 and unc-84 are nuclear envelope proteins that interact in the perinuclear space to bridge the nuclear envelope, with unc-84 recruiting unc-83 to the nuclear membrane.

Gene Ontology: nuclear envelope (GO:0005635); cytoskeleton-nuclear membrane anchor activity (GO:0140444); nuclear migration along microtubule (GO:0030473); meiotic nuclear membrane microtubule tethering complex (GO:0034993)